MNXR165047: reaction in the MetaNetX namespace

Reaction: FADH2 (MNXM1105762) + 3,6-dichloropyridine-2,5-dione (MNXM147763) + H(+) (MNXM1) = FAD (MNXM1364149) + 3,6-dichloropyridine-2,5-diol (MNXM747791)
Mass and charge balanced.
Compounds:
- FADH2 (MNXM1105762; chebi:58307), C27H33N9O15P2, charge -2, SMILES CC1=CC2=C(C=C1C)N(C[C@H](O)[C@H](O)[C@H](O)COP(=O)([O-])OP(=O)([O-])OC[C@H]1O[C@@H](N3C=NC4=C3N=CN=C4N)[C@H](O)[C@@H]1O)C1=C(N2)C(=O)NC(=O)N1
- 3,6-dichloropyridine-2,5-dione (MNXM147763; chebi:144868), C5HCl2NO2, charge 0, SMILES O=C1C=C(Cl)C(=O)N=C1Cl
- H(+) (MNXM1; mnx:PROTON), H, charge 1, SMILES [H+]
- FAD (MNXM1364149; chebi:57692), C27H33N9O15P2, charge 0, SMILES CC1=CC2=C(C=C1C)N(C[C@H](O)[C@H](O)[C@H](O)COP(=O)(O)OP(=O)(O)OC[C@H]1O[C@@H](N3C=NC4=C3N=CN=C4N)[C@H](O)[C@@H]1O)C1=NC(=O)NC(=O)C1=N2
- 3,6-dichloropyridine-2,5-diol (MNXM747791; chebi:147301), C5H2Cl2NO2, charge -1, SMILES [O-]C1=C(Cl)N=C(O)C(Cl)=C1

The same reaction in each source database:
- MetaCyc RXN-20726: 3,6-dichloropyridine-2,5-diol + FAD + H+ <= 3,6-dichloropyridine-2,5-dione + FADH2
